Caption: (A) Typical reactions catalyzed by plant type III PKSs. (B) Main skeleton types of plant-derived flavonoid compounds. (C) Biosynthetic pathway of flavonoid antimicrobial agent baicalin. CHS, chalcone syntheses; BPS, benzophenone synthase; 2-PS, 2-pyrone syntheses; PCS, pentaketide chromone synthase; BAS, benzalacetone synthase; PAL, phenylalanine ammonia lyase; CH4, cinnamic acid 4-hydroxylase; 4CL, 4-coumarin CoA ligase; CHS, chalcone synthase; CHI, chalcone isomerase; IFS, isoflavone synthase; FNS, flavone synthase; F3H, flavanone 3-hydroxylase; DFR, dihydroflavonol 4-reductase; FLS, flavonol synthase; ANS, anthocyanidin synthase; LCR, leucoanthocyanidin reductase; SbCLL-7, cinnamate CoA ligase; SbCHS-2, pinocembrin chalcone synthase; SbFNS II-2, flavone synthase; SbF6H, flavone 6 hydroxylase; UGAT, UDP-glucuronic acid transferase [,].
Paper: Biosynthesis Investigations of Terpenoid, Alkaloid, and Flavonoid Antimicrobial Agents Derived from Medicinal Plants. Wenqian Huang, et al. Antibiotics (Basel). 2022 Oct;11(10):1380. PMC9598646, F7
Pathway figure: Biosynthesis Investigations of Terpenoid, Alkaloid, and Flavonoid Antimicrobial Agents Derived from Medicinal Plants
